Text mining of the figure suggests these Homo sapiens genes: NGB, HMOX1, GCLM, NQO1

Caption: (a) Schematic model of ROS-activated signaling involved in the rapid modulation of NGB levels, its localization, and function on the redox balance outside mitochondria. (b) Schematic model of the E2 intracellular-activated pathway impacting on NGB expression, localization, and the NRF-2 pathway describing how NGB affects the E2-dependent activation of the antioxidant NRF-2 system. E2: 17β-estradiol; ERα: estrogen receptor α; PI3K: phosphatidylinositol 3 kinase. For further detail, see the text.
Paper: Neuroglobin: A Novel Player in the Oxidative Stress Response of Cancer Cells. Marco Fiocchetti, et al. Oxid Med Cell Longev. 2019;2019:6315034. PMC6636438, F2
Pathway figure: Schematic model of ROS-activated signaling involved in the rapid modulation of NGB levels, its localization, and function on the redox balance outside mitochondria
